SynGO synapse annotation of Fgfr1
GO-CAM causal activity model. Organism: Mus musculus.
Rationale: Figure 2b: immunofluorescence confocal imaging of overexpressed HA-tagged optoFGFR1 (photoactivatable version of FGFR1) in mouse hippocampal neurons showed localization to dendritic shafts and dendritic spines. Figure 2c: comparing between hippocampal cultures from wildtype and neuroligin-1 (NLGN1) mice, optogenetic stimulation of optoFGFR1 increases dendritic spine density in a Nlgn1-dependent manner. Figure 3, 4: Light activation of optoFGFR1 in CA1 neurons selectively increases AMPA receptor-mediated EPSCs in a Nlgn1-dependent manner. The light-induced increase in AMPA receptor-mediated EPSCs is specific to Y782 phosphorylation in Nlgn1. authors conclude: "Combined with computer simulations, our data support a model by which Nlgn1 tyrosine phosphorylation promotes the assembly of an excitatory post-synaptic scaffold that captures surface AMPA receptors. This optogenetic strategy highlights the impact of Nlgn1 intracellular signaling in synaptic differentiation and potentiation, while enabling an acute control of these mechanisms.". Experimental description: M&M: "Organotypic hippocampal slice cultures were prepared as described (Stoppini et al., 1991) from either wild type or Nlgn1 knock-out mice (C57Bl/6J strain) obtained from N. Brose (MPI Goettingen)." "Transfected construct Mus musculus optoFgfr1-HA Grusch et al., 2014 (PMID:24986882) (RRID:Addgene_58745)"
Gene products: Fgfr1

Annotated activities:
1. activity of Fgfr1 [cell-based assay, confocal microscopy, over expression analysis, patch-clamp recording: PMID 32324534]
   part of: regulation of postsynaptic density assembly (occurs in glutamatergic synapse (part of hippocampal formation)) [PMID 32324534]